Sclerostin and the Wnt/Beta-catenin signalling pathway
Sclerostin, an emerging therapeutic target for treating osteoporosis and osteoporotic fracture: A general review. Pui Kit Suen, et al. J Orthop Translat. 2016 Jan;4:1-13. PMC5987014, Figure 2

Sclerostin and the Wnt/β-catenin signalling pathway. (A) Sclerostin is an antagonist of the Wnt/β-catenin signalling pathway. Sclerostin binds to LRP5/6 receptors, replaces the Wnt proteins and disrupts the Wnt-LRP5/6-Frizzled interaction. The GSK3/Axin/APC protein complex is released to the cytosol and phosphorylates the β-catenin. The phosphorylated β-catenin is then degraded by proteasome. In addition, the sclerostin-LRP5/6 interaction leads to internalization into the endosome and subsequent degradation. (B) The Wnt/β-catenin signaling is activated through the interaction of Wnt proteins with the receptor LRP5/6 and co-receptor Frizzled. The receptor complex prevents the phosphorylation of β-catenin by GSK3/Dsh/Axin/APC complex that results in cytosolic accumulation of β-catenin. The β-catenin then translocates to the nucleus and activates transcription of target genes. Injection of Scl-Ab eliminates the inhibitory effects of sclerostin and activates the Wnt/β-catenin signaling. APC = adenomatosis polyposis coli; Dsh = Dishevelled; GSK3 = glycogen synthase kinase-3; LRP5/6 = low-density lipoprotein receptor-related protein 5/6; Scl-Ab = sclerostin monoclonal antibody; SOST = sclerostin.

Automatic matches of the figure's words to Homo sapiens gene names (unchecked): LRP6, LRP5, SOST, CTNNB1, APC
